Organism: Methanosphaera stadtmanae DSM 3091
EC: 4.3.3.6, 3.5.1.2
Specific function: Catalyzes the hydrolysis of glutamine to glutamate and ammonia as part of the biosynthesis of pyridoxal 5'-phosphate. The resulting ammonia molecule is channeled to the active site of PdxS.
Domains: SNO (PF01174)

Pathways:
Biosynthesis of cofactors (map01240); pyridoxal 5'-phosphate biosynthesis; Vitamin B6 metabolism (map00750)

Gene Ontology:
Biological process: glutamine catabolic process; pyridoxal phosphate biosynthetic process
Molecular function: glutaminase activity; pyridoxal 5'-phosphate synthase (glutamine hydrolysing) activity

References:
PMID 16385054

Protein: Pyridoxal 5'-phosphate synthase subunit PdxT (gene PDXT, UniProt Q2NGI4, HMDBP13047); also called Pdx2, Pyridoxal 5'-phosphate synthase glutaminase subunit